A biosynthetic gene cluster
Organism: Armillaria mellea (NCBI taxon 47429)
Biosynthetic class: PKS
Locus: JF739169.1
Annotation: completeness unknown, quality questionable, entry retired (Reference sequence contains only a single gene).

References: PMID 26655762

This cluster makes melleolide F, 6'-chloromelleolide F, 6'-Bromomelleolide F (MIBiG BGC0001401).

Compounds
melleolide F: C23H30O6, 402.2042 Da; SMILES CC1=CC(=CC(=C1C(=O)O[C@@H]2C[C@]3([C@@]2(C(=C[C@H]4[C@@H]3CC(C4)(C)C)CO)O)C)O)O; database ids pubchem:10787295, chemspider:35013816
6'-chloromelleolide F: C23H29ClO6, 436.1653 Da; SMILES [H][C@@]12CC(C)(C)C[C@]1([H])[C@@]1(C)C[C@@H](OC(=O)C3=C(O)C=C(O)C(Cl)=C3C)[C@@]1(O)C(CO)=C2; database ids npatlas:NPA012057
6'-Bromomelleolide F: C23H29BrO6, 480.1148 Da; SMILES Cc1c(Br)c(O)cc(O)c1C(=O)OC1CC2(C)C3CC(C)(C)CC3C=C(CO)C12O